Fe-Mo cofactor biosynthesis in Methanococcus maripaludis (Methanococcus deltae)

Class: Cofactor biosynthesis

Member: Nitrogenase iron-molybdenum cofactor biosynthesis protein NifE, gene nifE, UniProt P0CW54
  Function: This protein may play a role in the biosynthesis of the prosthetic group of nitrogenase (FeMo cofactor).
